Ortholog: diguanylate cyclase
KEGG ortholog K21023
Symbol: mucR
EC: 2.7.7.65

Pathways
- Biofilm formation - Pseudomonas aeruginosa (map02025)

Functional classification
- Enzymes > 2. Transferases > 2.7  Transferring phosphorus-containing groups > 2.7.7  Nucleotidyltransferases > 2.7.7.65  diguanylate cyclase

Genes in model organisms
- Pseudomonas aeruginosa PAO1: mucR

Cross-references
- COG: COG2199 COG2200 COG3300
- GO: 0052621

References
- Hay ID et al. MucR, a novel membrane-associated regulator of alginate biosynthesis in Pseudomonas aeruginosa. Appl Environ Microbiol 75:1110-20 (2009) doi:10.1128/AEM.02416-08
